SNORA50C (Homo sapiens): relations recorded in Comparative Toxicogenomics Database

SNORA50C is affected by Zinc deficiency [PMID 22171008]; aflatoxin B1 [PMID 27153756]; bisphenol A [PMID 30903817]; doxorubicin [PMID 29803840]; testosterone [PMID 33359661]; valproic acid [PMID 29154799].